A compound

## Properties
* Formula: C40H56
* Exact mass: 536.4382
* Mol weight: 536.87

## Reactions
* delta-Carotene <=> this compound (R07840, EC 5.5.1.18)

## Pathways
* Carotenoid biosynthesis (map00906)
* Metabolic pathways (map01100)
* Biosynthesis of secondary metabolites (map01110)

## Classification
* Lipids > PR  Prenol lipids > PR01 Isoprenoids > PR0107 C40 isoprenoids (tetraterpenes)
* Phytochemical compounds > Terpenoids > Carotenoids and apocarotenoids > Carotenoids

The compound described above: epsilon-Carotene
KEGG compound C16276

## Cross-references
* PubChem: 47205584
* LIPIDMAPS: LMPR01070126
* KNApSAcK: C00022813
* NIKKAJI: J11.882F
